Relations of Homo sapiens AMBP in Comparative Toxicogenomics Database, through Pathway Commons
This database curates links between chemicals and genes. Its gene-to-gene pairs are inferred by rule, often only because both genes are linked to the same chemical, so the cited papers may not show a direct effect.

AMBP has its expression controlled by NOG [PMID 27188386].
AMBP has its state changed by ABCG2 [PMID 23896426, 37660740]; ALDH1A1 [PMID 16461020, 27793605]; ALDH1A2 [PMID 10862743, 12547725, 16166285, 16368932, 16461020, 16818722 and 4 more]; ALDH1A3 [PMID 16207763, 16461020, 16836633, 17473173, 17526768, 18831967 and 1 more]; CA1 [PMID 23720494, 23896426]; CYP26A1 [PMID 16461020, 18059332]; CYP26B1 [PMID 16461020, 29379198]; EGF [PMID 1502195, 23896426]; ESR1 [PMID 23896426, 31689473]; GCLC [PMID 23896426]; HCAR2 [PMID 16386710, 16461020]; HCAR3 [PMID 16386710, 16461020]; HMOX1 [PMID 16461020, 21660147]; HSPA1B [PMID 16513158, 23896426]; IFNA1 [PMID 16005709, 23896426]; IFNA13 [PMID 16005709, 23896426]; IFNG [PMID 19306086, 23896426]; IL1A [PMID 1502195, 9278552, 23896426]; IL1B [PMID 1502195, 23896426]; IL6 [PMID 16513158, 20471814, 21333594, 23896426]; LEP [PMID 10965932, 23896426]; MCOLN1 [PMID 20864526, 23896426]; MIR182 [PMID 22045813, 23896426]; MIR183 [PMID 22045813, 23896426]; MIR96 [PMID 22045813, 23896426].
AMBP has its state changed by MT1A [PMID 22995156, 23896426]; MT2A [PMID 20303360, 21328412, 23896426]; NBDY [PMID 23720494, 23896426]; NGB [PMID 19154338, 23896426]; PPARG [PMID 16461020]; PPCDC [PMID 23720494, 23896426]; PSEN1 [PMID 21239495, 23896426]; PTGDS [PMID 16386710, 16461020]; PTGS1 [PMID 16386710, 16461020]; RDH10 [PMID 16461020, 16982809]; SDR16C5 [PMID 16461020, 27793605]; SLC11A2 [PMID 12388109, 19306086, 22562489, 23896426, 28904291]; SLC30A1 [PMID 18615482, 23896426]; SLC30A2 [PMID 17065149, 17126599, 17349999, 19494234, 19496757, 23896426]; SLC30A3 [PMID 17349999, 23896426]; SLC30A5 [PMID 17234632, 23896426]; SLC30A8 [PMID 16984975, 23896426]; SLC39A1 [PMID 11301334, 12888280, 14525987, 15322118, 17126599, 23896426 and 1 more]; SLC39A14 [PMID 23896426, 28904291]; SLC39A4 [PMID 12801924, 14709598, 15322118, 17126599, 17202136, 23896426]; SLC39A6 [PMID 12839489, 17126599, 18272141, 23896426]; SLC39A8 [PMID 18390834, 22345571, 23896426, 26102734, 34822840]; SLC47A1 [PMID 23896426, 27871888]; SLC47A2 [PMID 23896426, 27871888]; SLC8A1 [PMID 10329968, 23896426].
AMBP has its state changed by TNF [PMID 7532385, 16513158, 19306086, 22345571, 23896426]; TRPM7 [PMID 23896426, 30770447, 32080757]; TRPV5 [PMID 23896426, 23968883]; TRPV6 [PMID 21146870, 23896426, 23968883].
AMBP is affected by (+)-catechin [PMID 24763279]; 2,2',4,4'-Tetrabromodiphenyl ether [PMID 31675489]; 2,3,7,8-tetrachlorodibenzodioxine [PMID 16083274, 17884332, 20106945, 21632981, 32109520]; 2,4-dibromophenyl 2,4,6-tribromophenyl ether [PMID 31675489]; 8-anilinonaphthalene-1-sulfonic acid; Arsenic Trioxide [PMID 27829220]; DAUDA; HEME [PMID 22096585]; N-Nitrosopyrrolidine [PMID 32234424]; N-methyl-4-phenylpyridinium [PMID 24810058]; N-methyl-N'-nitro-N-nitrosoguanidine [PMID 12773770]; O-methyleugenol [PMID 32234424]; S-(1,2-dichlorovinyl)-L-cysteine [PMID 35811015]; Zinc deficiency; aflatoxin B1 [PMID 20106945]; all-trans-retinoic acid; aristolochic acid A [PMID 33212167]; benazepril [PMID 16303729]; benzo[a]pyrene [PMID 27901495, 32234424]; bisphenol A [PMID 23557687, 30903817, 31601247, 31675489]; cadmium atom [PMID 25286916, 36602393]; cadmium dichloride [PMID 25596134]; chloroacetaldehyde [PMID 25596134]; cisplatin [PMID 27392435]; copper(II) sulfate [PMID 19549813].
AMBP is affected by cyclosporin A [PMID 20106945, 25562108]; decabromodiphenyl ether [PMID 31675489]; dorsomorphin [PMID 27188386]; entinostat [PMID 26272509, 27188386]; fulvestrant [PMID 31601247]; hydroquinone [PMID 29221148]; ibuprofen [PMID 25596134]; lipopolysaccharide [PMID 35811015]; losartan [PMID 16303729]; mercury dibromide [PMID 26272509, 27188386]; methyl methanesulfonate [PMID 23649840]; nickel atom; p-chloromercuribenzoic acid [PMID 26272509, 27188386]; paracetamol [PMID 29067470]; perfluorohexanesulfonic acid [PMID 25812627]; perfluorononanoic acid [PMID 25812627]; perfluorooctanoic acid [PMID 26879310]; phenylmercury acetate [PMID 26272509, 27188386]; propanal [PMID 26079696]; reactive oxygen species [PMID 22096585]; silicon dioxide [PMID 25895662]; sodium arsenite [PMID 24516582, 29301061, 29361514, 37682722]; valproic acid [PMID 29154799].